Curated chemical-gene interactions, Comparative Toxicogenomics Database
Organism: Xenopus laevis

The compound results in increased expression of mRNA:
- THIBZ.S (PMID 35164063)

Interactions in context:
- the compound inhibits the reaction [Triiodothyronine results in increased expression of THIBZ.S mRNA] (PMID 35164063)

Compound: triclocarban (MeSH C009540)
